A KEGG ortholog group

## Functional classification
  KEGG Orthology (KO) > Not Included in Pathway or Brite > Poorly characterized > General function prediction only

The ortholog described above: Zinc finger CCHC domain-containing protein 2
KEGG ortholog K22700
Symbol: ZCCHC2

## Genes in model organisms
  Homo sapiens (human): ZCCHC2
  Mus musculus (house mouse): Zcchc2
  Danio rerio (zebrafish): zcchc2
